Type: synthetic organic

Targets:
GluA1 [GRIA1] (agonist, full agonist, non-selective; human)
GluA2 [GRIA2] (agonist, full agonist, non-selective; human)
GluA3 [GRIA3] (agonist, full agonist, non-selective; human)
GluA4 [GRIA4] (agonist, full agonist, non-selective; human)

Ligand: AMPA